hsa-miR-4684-3p
Homo sapiens, miRTarBase

Content: experimentally tested microRNA to target interactions; genes are those of the organism named

Weak evidence from HITS-CLIP, PMID 19536157 (3):
- ARMC10 (armadillo repeat containing 10)
- PDE3A (phosphodiesterase 3A)
- MYLK (myosin light chain kinase)

Weak evidence from HITS-CLIP, PMID 23313552 (2):
- RTN3 (reticulon 3)
- SPIN4 (spindlin family member 4)

Weak evidence from HITS-CLIP, PMID 23706177 (6):
F2RL2, B4GALT7, TRMT9B, TFCP2, KAT7, MRPS10

Weak evidence from HITS-CLIP, PMID 23824327 (1):
NPTXR

Weak evidence from HITS-CLIP, PMID 27418678 (1):
ACTC1

Weak evidence from PAR-CLIP, PMID 21572407 (7):
- ANKS1A (ankyrin repeat and sterile alpha motif domain containing 1A)
- SLAIN2 (SLAIN family member 2)
- ZNF84 (zinc finger protein 84)
- PLS1 (plastin 1)
- ABHD2 (abhydrolase domain containing 2, acylglycerol lipase)
- ARGLU1 (arginine and glutamate rich 1)
- YAF2 (YY1 associated factor 2)

Weak evidence from PAR-CLIP, PMID 22012620 (3):
- FOXN3 (forkhead box N3)
- RAVER2 (ribonucleoprotein, PTB binding 2)
- SOD2 (superoxide dismutase 2)

Weak evidence from PAR-CLIP, PMID 23446348 (4):
- SPTBN2 (spectrin beta, non-erythrocytic 2)
- TRIM66 (tripartite motif containing 66)
- SLC30A4 (solute carrier family 30 member 4)
- SLC7A14 (solute carrier family 7 member 14)

Weak evidence from PAR-CLIP, PMID 23592263 (13):
- NUFIP2 (nuclear FMR1 interacting protein 2)
- TPM4 (tropomyosin 4)
- G3BP2 (G3BP stress granule assembly factor 2)
- HBP1 (HMG-box transcription factor 1)
- ATG12 (autophagy related 12)
- PIP4K2A (phosphatidylinositol-5-phosphate 4-kinase type 2 alpha)
- KIAA1191 (KIAA1191)
- ANKRD11 (ankyrin repeat domain 11)
- LPP (LIM domain containing preferred translocation partner in lipoma)
- NR2F2 (nuclear receptor subfamily 2 group F member 2)
- ZFYVE9 (zinc finger FYVE-type containing 9)
- VGLL4 (vestigial like family member 4)
- PERP (p53 apoptosis effector related to PMP22)

Weak evidence from PAR-CLIP, PMID 24398324 (3):
- GATA6 (GATA binding protein 6)
- SMCR8 (SMCR8-C9orf72 complex subunit)
- TUBB2A (tubulin beta 2A class IIa)

Weak evidence from PAR-CLIP, PMID 26701625 (3):
- DDOST (dolichyl-diphosphooligosaccharide--protein glycosyltransferase non-catalytic subunit)
- SOCS7 (suppressor of cytokine signaling 7)
- UGCG (UDP-glucose ceramide glucosyltransferase)

Weak evidence from PAR-CLIP, PMID 27292025 (6):
- CAMK2N1 (calcium/calmodulin dependent protein kinase II inhibitor 1)
- PLEKHG2 (pleckstrin homology and RhoGEF domain containing G2)
- PPP1R3G (protein phosphatase 1 regulatory subunit 3G)
- RESF1 (retroelement silencing factor 1)
- SPTLC3 (serine palmitoyltransferase long chain base subunit 3)
- ZNF607 (zinc finger protein 607)
